agar degradation locus of Paraglaciecola hydrolytica S66 (PUL0460)

Experimentally studied polysaccharide utilization locus (dbCAN-PUL).
Substrate: agar
Direction: degradation
Organism: Paraglaciecola hydrolytica S66
Genome: NZ_LSNE01000005.1, 77024-114972
Loci: AX660_RS08390-AX660_RS08495 (Ph1566–Ph1636)
Evidence: recombinant protein expression, RT-PCR, enzyme activity assay
PMID: 29774012
CAZyme families: CE2,GH2,GH29,GH50,GH63,GH86|GH86|CBM6
Paper: A Novel Enzyme Portfolio for Red Algal Polysaccharide Degradation in the Marine Bacterium Paraglaciecola hydrolytica S66(T) Encoded in a Sizeable Polysaccharide Utilization Locus. 29774012, Front Microbiol. 2018 May 3;9:839. doi: 10.3389/fmicb.2018.00839. eCollection 2018.

Marine microbes are a rich source of enzymes for the degradation of diverse polysaccharides. Paraglaciecola hydrolytica S66(T) is a marine bacterium capable of hydrolyzing polysaccharides found in the cell wall of red macroalgae. In this study, we applied an approach combining genomic mining with functional analysis to uncover the potential of this bacterium to produce enzymes for the hydrolysis of complex marine polysaccharides. A special feature of P. hydrolytica S66(T) is the presence of a large genomic region harboring an array of carbohydrate-active enzymes (CAZymes) notably agarases and carrageenases. Based on a first functional characterization combined with a comparative sequence analysis, we confirmed the enzymatic activities of several enzymes required for red algal polysaccharide degradation by the bacterium. In particular, we report for the first time, the discovery of novel enzyme activities targeting furcellaran, a hybrid carrageenan containing both beta-carrageenan and kappa/beta-carrageenan motifs. Some of these enzymes represent a new subfamily within the CAZy classification. From the combined analyses, we propose models for the complete degradation of agar and kappa/beta-type carrageenan by P. hydrolytica S66(T). The novel enzymes described here may find value in new bio-based industries and advance our understanding of the mechanisms responsible for recycling of red algal polysaccharides in marine ecosystems.

Genes in order:

AX660_RS08390, 1-2562 (+): CAZyme, GH2
AX660_RS08395, 2593-4191 (+): CAZyme, GH29
AX660_RS08400, 4434-5636 (-): AGE family epimerase/isomerase
AX660_RS08405, 5629-6615 (-): signal transduction protein, PfkB
AX660_RS08410, 6646-7935 (-): CAZyme, GH63
AX660_RS08415, 8138-10585 (+): TonB-dependent receptor plug domain-containing protein
AX660_RS08420, 10754-12331 (+): transporter, TC 2.A.21.5.1
AX660_RS08425, 12347-13612 (+): glycerate kinase type-2 family protein
AX660_RS08430, 13668-14825 (+): signal transduction protein, Sigma70_r4
AX660_RS08435, 14976-16082 (-): 6-bladed beta-propeller
AX660_RS08440, 16149-16501 (-): phytanoyl-CoA dioxygenase family protein
AX660_RS08445, 16635-17064 (-): phytanoyl-CoA dioxygenase family protein
AX660_RS23290, 17967-18956 (+): transcription factor, DBD-SUPERFAMILY + 0035607
AX660_RS23700, 19107-19259 (+): transcription factor, HTH_AraC,HTH_AraC,DBD-SUPERFAMILY + 0035607,DBD-SUPERFAMILY + 0035607
AX660_RS08455, 19441-20676 (+): CAZyme, CE2
AX660_RS08460, 20958-24233 (+): transporter, TC 1.B.14.12.1
AX660_RS08465, 24340-25845 (+): tryptophan halogenase family protein
AX660_RS08470, 25849-27324 (+): tryptophan 7-halogenase
AX660_RS08475, 27638-28420 (+): transcription factor, TrmB,DBD-SUPERFAMILY + 0040266
AX660_RS08480, 28974-33920 (+): CAZyme, GH86 + GH86 + CBM6
AX660_RS08485, 33944-34519 (+): PEP-CTERM sorting domain-containing protein
AX660_RS08490, 34650-35264 (-): transcription factor, GntR,DBD-SUPERFAMILY + 0039384
AX660_RS08495, 35616-37949 (-): CAZyme, GH50